MAN2A1 (Homo sapiens): relations recorded in Comparative Toxicogenomics Database
Pathway Commons computed the links between genes from records about chemicals. Many just mean that two genes share a chemical or a treatment in the cited papers.

MAN2A1 has its expression controlled by FGF2 [PMID 37664457]; NOG [PMID 27188386]; PPARA [PMID 19710929].
MAN2A1 has its state changed by AQP7 [PMID 11972053, 32406909]; AQP9 [PMID 11972053, 19341753, 32406909]; AS3MT [PMID 28537708, 32406909]; CTSL [PMID 23968587, 32406909]; GSTO1 [PMID 16930657, 32406909]; PNP [PMID 12928150, 19248796, 32406909]; SLCO1B1 [PMID 16479312, 32406909].
MAN2A1 is affected by (-)-demecolcine [PMID 23649840]; 2,2',4,4',5,5'-hexachlorobiphenyl [PMID 23146750]; 2,2',4,4'-Tetrabromodiphenyl ether [PMID 23146750]; 2,3,7,8-tetrachlorodibenzodioxine [PMID 11007951, 32109520, 33387578]; Arsenic [PMID 25304211]; CGP 52608 [PMID 28238834]; N(alpha)-methyl-L-tryptophan [PMID 31054353]; Vincristine [PMID 23649840]; aflatoxin B1 [PMID 27153756]; aristolochic acid A [PMID 33212167]; arsenite(3-) [PMID 32406909]; atrazine [PMID 22378314]; benzo[a]pyrene diol epoxide I [PMID 19150397, 26238291]; bisphenol A [PMID 37567409]; caffeine [PMID 35688186]; cisplatin [PMID 27392435]; coumestrol [PMID 19167446]; dorsomorphin [PMID 27188386]; doxorubicin [PMID 29803840]; formaldehyde [PMID 23649840]; hydrogen peroxide [PMID 20044591]; ivermectin [PMID 32959892]; levonorgestrel [PMID 19074003]; nickel atom [PMID 24768652, 25583101]; nickel sulfate [PMID 22714537].
MAN2A1 is affected by paracetamol [PMID 21420995]; pirinixic acid [PMID 19710929]; sunitinib [PMID 31533062]; testosterone undecanoate [PMID 19074003]; trichostatin A [PMID 26272509, 27188386]; tunicamycin [PMID 22378314]; valproic acid [PMID 17292431, 23179753, 23527032, 24935251, 25979313, 27188386 and 1 more].
MAN2A1 is in a complex with G3BP1; RORA.